7,8-H2pterin-6-ylmethyl-l-(4-aminophenyl)-1-deoxy-5-[1-alpha -D- ribofuranosyl triphosphate]-D-ribitol (cpd22809) in ModelSEED biochemistry

formula C25H35N6O18P3, charge -4, mass 774.0; SMILES C[C@@H]1Nc2[nH]c(=N)[nH]c(=O)c2N=C1[C@@H](C)Nc1ccc(C[C@H](O)[C@H](O)[C@H](O)CO[C@H]2O[C@H](COP(=O)([O-])OP(=O)([O-])OP(=O)([O-])[O-])[C@@H](O)[C@H]2O)cc1; InChIKey VQNWNPAEGLRVCS-IAYFEUEDSA-J

Synonyms: [1-(2-amino-7-methyl-4-oxo-7,8-dihydro-3H-pteridin-6-yl)]ethyl-(4-aminophenyl)-1-deoxy-5-[1-alpha -D- ribofuranosyl triphosphate]-D-ribitol

MetaCyc CPD-10771

Formed in:
- ATP + 7,8-H2pterin-6-ylmethyl-l-(4-aminophenyl)-1-deoxy-5-[1-alpha -D- ribofuranosyl 5-phosphate]-D-ribitol <=> AMP + 7,8-H2pterin-6-ylmethyl-l-(4-aminophenyl)-1-deoxy-5-[1-alpha -D- ribofuranosyl triphosphate]-D-ribitol (rxn20804)
Consumed in:
- (S)-2-Hydroxyglutarate + 7,8-H2pterin-6-ylmethyl-l-(4-aminophenyl)-1-deoxy-5-[1-alpha -D- ribofuranosyl triphosphate]-D-ribitol <=> PPi + demethylated 7,8-dihydromethanopterin (rxn20805)
- (S)-2-Hydroxyglutarate + 7,8-H2pterin-6-ylmethyl-l-(4-aminophenyl)-1-deoxy-5-[1-alpha -D- ribofuranosyl triphosphate]-D-ribitol => PPi + 7,8-Dihydromethanopterin (rxn42782)